Nogales2020 - Genome-scale metabolic network of Pseudomonas putida (iJN1462) (BioModels BIOMD0000001093): Glucosinolate biosynthesis
Organism: Pseudomonas putida
3 reactions and 1 gene.
The model assigns no subsystems; reactions are grouped by the KEGG pathway of their KEGG reaction, so a group may be only a fragment of its pathway.

1. Isoleucine transaminase (ILETA), EC 2.6.1.42
   2-Oxoglutarate + L-Isoleucine <=> (S)-3-Methyl-2-oxopentanoate + L-Glutamate  (cytosol)
   Genes: ilvE

2. Leucine transaminase (LEUTA), EC 2.6.1.42, 2.6.1.6, 2.6.1.67
   2-Oxoglutarate + L-Leucine <=> 4-Methyl-2-oxopentanoate + L-Glutamate  (cytosol)
   Genes: ilvE

3. Valine transaminase (VALTA), EC 2.6.1.42, 2.6.1.6
   2-Oxoglutarate + L-Valine <=> 3-Methyl-2-oxobutanoate + L-Glutamate  (cytosol)
   Genes: ilvE